Curated chemical-gene interactions, Comparative Toxicogenomics Database
Organism: Canis lupus familiaris

Effects on cell and tissue processes:
- the compound inhibits the reaction [Nitroprusside results in increased monoatomic ion transport], in Lung, Arteries (PMID 9387189)

Compound: KT 5823 (MeSH C073601)
